EC 2.8.2.33: N-acetylgalactosamine 4-sulfate 6-O-sulfotransferase (BRENDA)
BRENDA pathways: sulfated glycosaminoglycan metabolism
MetaCyc pathways: chondroitin sulfate biosynthesis; dermatan sulfate biosynthesis

Protein:
- Homo sapiens, squid, Todarodes pacificus, Mus musculus [Inoue 1986, Ito 2000, Ohtake 2003, Yamaguchi 2007, Salgueiro 2006, Pai 2007, Ishii 2008b, Mizumoto 2013, Nozaki 2010, Kobayashi 2013]
- squid; Todarodes pacificus [Habuchi 2002]
- CHST15 (Q7LFX5); Homo sapiens [Ito 2007, ten Dam 2007]
- CHST15 (Q7LFX5) (expression in COS-7 cells); Homo sapiens [Ohtake 2001]
- Chst15 (Q91XQ5); Mus musculus [Ohtake 2008, Ishii 2008a]

Natural substrates and products:
- the enzyme is responsible for biosynthesis of chondroitin sulfate E, CS-E plays important roles in numerous biological events, such as neurite outgrowth, overview, in colorectal cancer cells, the enzyme plays a minor role in tumor progression; Homo sapiens [Ito 2007]
- 3'-phosphoadenylyl sulfate + chondroitin -> adenosine 3',5'-bisphosphate + chondroitin 6'-sulfate; Homo sapiens [Pai 2007]
- 3'-phosphoadenylyl sulfate + chondroitin -> adenosine 3',5'-bisphosphate + chondroitin 6'-sulfate (chondroitin sulfate E is synthesized in bone marrow-derived mast cells through the sequential sulfation by chondroitin 4-sulfotransferase (C4ST)-1 and GalNAc4S-6ST, it is a key enzyme for the synthesis of chondroitin sulfate E in bone marrow-derived mast cells); Mus musculus [Ohtake 2008]
- 3'-phosphoadenylyl sulfate + chondroitin -> adenosine 3',5'-bisphosphate + chondroitin 6'-sulfate (chondroitin sulfate proteoglycans are major components of the cell surface and the extracellular matrix in the developing brain); Mus musculus [Ishii 2008a]
- 3'-phosphoadenylyl sulfate + chondroitin -> adenosine 3',5'-bisphosphate + chondroitin 6'-sulfate (involved in biosynthesis of chondroitin sulfate E, is one of the final steps in the chondroitin sulfate pathway creating disulfated GalNAc residues); Homo sapiens [ten Dam 2007]
- 3'-phosphoadenylyl sulfate + chondroitin -> adenosine 3',5'-bisphosphate + chondroitin 6'-sulfate (synthesis of chondroitin sulfate E); Homo sapiens [Ito 2007]
- 3'-phosphoadenylyl sulfate + chondroitin -> adenosine 3',5'-bisphosphate + chondroitin 6'-sulfate (the enzyme plays a critical role in the biosynthesis of oversulfated structures); Mus musculus [Ishii 2008b]
- 3'-phosphoadenylyl sulfate + chondroitin A -> adenosine 3',5'-bisphosphate + chondroitin 6'-sulfate E (the enzyme helps build up the GlcAbeta1-3GalNAc(4,6-bisSO4) unit of chondroitin sulfate E); Mus musculus [Salgueiro 2006]
- 3'-phosphoadenylyl sulfate + chondroitin A; comment, then products: synthesis of chondroitin sulfate E adenosine 3',5'-bisphosphate + chondroitin 6'-sulfate E; Todarodes pacificus [Yamaguchi 2007]
- 3'-phosphoadenylyl sulfate + chondroitin sulfate A -> adenosine 3',5'-bisphosphate + chondroitin sulfate E; Homo sapiens [Nozaki 2010]
- 3'-phosphoadenylyl sulfate + GlcAbeta1-3GalNAc(4-O-sulfate) -> adenosine 3',5'-bisphosphate + GlcAbeta1-3GalNAc(4,6-O-disulfate) (GlcAbeta1-3GalNAc(4,6-O-disulfate) units are synthesized through sulfation of GlcAbeta1-3GalNAc(4-O-sulfate) units by the enzyme); Mus musculus [Ishii 2008b]

Substrates and products:
- sulfatation occurs mainly at position 6 of the internal N-acetylgalactosamine 4-sulfate residue; squid [Ito 2000]
- the enzyme binds with strong affinity to Midkine, heparin-binding growth factor which plays important regulatory roles in differentiation and morphogenesis during mouse embryonic development; Mus musculus [Salgueiro 2006]
- 3'-phosphoadenylyl sulfate + 4-sulfated chondroitin pentasaccharide -> adenosine 3',5'-bisphosphate + 4,6'-sulfated chondroitin pentasaccharide (best substrate, sulfation only with nonreducing terminal GalNAc(4-SO4) residues); squid, Homo sapiens [Ito 2000, Ohtake 2001]
- 3'-phosphoadenylyl sulfate + 4-sulfated chondroitin trisaccharide -> adenosine 3',5'-bisphosphate + 4,6'-sulfated chondroitin trisaccharide (95.2% of activity compared with 4-sulfated pentasaccharide); squid, Homo sapiens [Ito 2000, Ohtake 2001]
- 3'-phosphoadenylyl sulfate + chondroitin -> adenosine 3',5'-bisphosphate + chondroitin 6'-sulfate; Homo sapiens, Mus musculus [ten Dam 2007, Ohtake 2008, Ishii 2008a, Ishii 2008b]
- 3'-phosphoadenylyl sulfate + chondroitin -> adenosine 3',5'-bisphosphate + chondroitin 6'-sulfate (2.5% of activity compared with 4-sulfated pentasaccharide); Homo sapiens [Ohtake 2001]
- 3'-phosphoadenylyl sulfate + chondroitin -> adenosine 3',5'-bisphosphate + chondroitin 6'-sulfate (a sulfotransferase that modifies galactosyl containing peptides to form chondroitin sulfates); Homo sapiens [Pai 2007]
- 3'-phosphoadenylyl sulfate + chondroitin 4-sulfate -> adenosine 3',5'-bisphosphate + chondroitin 4,6'-disulfate (product: major terminal sulfotransferase activity plus a minor interior sulfotransferase activity); Homo sapiens [Inoue 1986]
- 3'-phosphoadenylyl sulfate + chondroitin 4-sulfate -> adenosine 3',5'-bisphosphate + chondroitin sulfate E; Homo sapiens [Inoue 1986]
- 3'-phosphoadenylyl sulfate + chondroitin A -> adenosine 3',5'-bisphosphate + chondroitin 6'-sulfate E (synthesis of chondroitin sulfate E); Homo sapiens, Mus musculus [Ito 2007, Salgueiro 2006]
- 3'-phosphoadenylyl sulfate + chondroitin A synthesis of chondroitin sulfate E; products: adenosine 3',5'-bisphosphate + chondroitin 6'-sulfate E; Todarodes pacificus [Yamaguchi 2007]
- 3'-phosphoadenylyl sulfate + chondroitin C synthesis of a unique chondroitin sulfate containing E-D hybrid tetrasaccharide structure by the recombinant enzyme; products: adenosine 3',5'-bisphosphate + chondroitin 6'-sulfate ED; Todarodes pacificus [Yamaguchi 2007]
- 3'-phosphoadenylyl sulfate + chondroitin sulfate A -> adenosine 3',5'-bisphosphate + chondroitin sulfate A 6'-sulfate; squid, Homo sapiens [Ito 2000, Ohtake 2003]
- 3'-phosphoadenylyl sulfate + chondroitin sulfate A -> adenosine 3',5'-bisphosphate + chondroitin sulfate A 6'-sulfate (33.7% of activity compared with 4-sulfated pentasaccharide); Homo sapiens [Ohtake 2001]
- 3'-phosphoadenylyl sulfate + chondroitin sulfate A -> adenosine 3',5'-bisphosphate + chondroitin sulfate A 6'-sulfate (product: about half of GalNAc(4SO4) residues are converted to GalNAc(4,6SO4) residues); Todarodes pacificus [Habuchi 2002]
- 3'-phosphoadenylyl sulfate + chondroitin sulfate C -> adenosine 3',5'-bisphosphate + chondroitin sulfate C 6'-sulfate; squid [Ito 2000]
- 3'-phosphoadenylyl sulfate + chondroitin sulfate C -> adenosine 3',5'-bisphosphate + chondroitin sulfate C 6'-sulfate (0.5% of activity compared with 4-sulfated pentasaccharide); Homo sapiens [Ohtake 2001]
- 3'-phosphoadenylyl sulfate + chondroitin sulfate E -> adenosine 3',5'-bisphosphate + chondroitin sulfate E 6'-sulfate (0.5% of activity compared with 4-sulfated pentasaccharide); Homo sapiens [Ohtake 2001]
- 3'-phosphoadenylyl sulfate + dermatan sulfate -> adenosine 3',5'-bisphosphate + 6'-sulfated dermatan sulfate; Todarodes pacificus, squid [Habuchi 2002, Ito 2000]
- 3'-phosphoadenylyl sulfate + dermatan sulfate -> adenosine 3',5'-bisphosphate + 6'-sulfated dermatan sulfate (4.9% of activity compared with 4-sulfated pentasaccharide); Homo sapiens [Ohtake 2001]
- 3'-phosphoadenylyl sulfate + dermatan sulfate -> adenosine 3',5'-bisphosphate + dermatan sulfate 6'-sulfate (source pig skin); Homo sapiens [Inoue 1986]
- 3'-phosphoadenylyl sulfate + GalNAc(4SO4)-D-glucuronic acid-GalNAc(4SO4) -> adenosine 3',5'-bisphosphate + GalNAc(4,6SO4)-D-glucuronic acid-GalNAc(4SO4); Homo sapiens [Ohtake 2003]
- 3'-phosphoadenylyl sulfate + GalNAc(4SO4)-D-glucuronic acid-GalNAc(6SO4) -> adenosine 3',5'-bisphosphate + GalNAc(4,6SO4)-D-glucuronic acid-GalNAc(6SO4); Homo sapiens [Ohtake 2003]
- 3'-phosphoadenylyl sulfate + GalNAc(4SO4)-Glc(2SO4)-GalNAc(6SO4) -> adenosine 3',5'-bisphosphate + GalNAc(4,6SO4)-Glc(2SO4)-GalNAc(6SO4) (acceptor is a derivative of chondroitin sulfate A); Homo sapiens [Ohtake 2003]
- 3'-phosphoadenylyl sulfate + glucuronic acid-GalNAc(SO4)-glucuronic acid-GalNAc(SO4) -> adenosine 3',5'-bisphosphate + ?; Homo sapiens [Inoue 1986]
- 3'-phosphoadenylyl sulfate + keratan -> adenosine 3',5'-bisphosphate + keratan 6'-sulfate (0.3% of activity compared with 4-sulfated pentasaccharide); Homo sapiens [Ohtake 2001]
- 3'-phosphoadenylyl sulfate + UDP-GalNAc 4-sulfate -> adenosine 3',5'-bisphosphate + UDP-GalNAc-4,6-disulfate; Homo sapiens [Inoue 1986]

Metals and ions:
- Ca2+; Todarodes pacificus [Yamaguchi 2007]

Activators (+):
- Ba2+ (2.5 to 3.5fold activation); squid [Ito 2000]
- Ca2+ (2.5 to 3.5fold activation); squid [Ito 2000]
- CaCl2 (5 mM, 2.5 fold stimulation of interior sulfotransferase activity, 1.9 fold stimulation of terminal sulfotransferase activity); Homo sapiens [Inoue 1986]
- Co2+ (2.5 to 3.5fold activation); squid [Ito 2000]
- KCl (2fold activation); squid [Ito 2000]
- Mg2+ (2.5 to 3.5fold activation); squid [Ito 2000]
- Mn2+ (2.5 to 3.5fold activation); squid [Ito 2000]
- NaCl (2fold activation); squid [Ito 2000]
- protamine (2fold activation); squid [Ito 2000]
- retinoic acid (upregulation of GALNAC4S-6ST); Homo sapiens [Pai 2007]
- Sr2+ (2.5 to 3.5fold activation); squid [Ito 2000]

Inhibitors (-):
- not inhibited by cyclohexyl 2-acetamido-2,6-dideoxy-4-O-sulfonato-beta-D-galactopyranoside; Homo sapiens [Nozaki 2010]
- (1R,3R,4S)-menthyl 2-acetamido-2-deoxy-4-O-sulfonato-beta-D-galactopyranoside; Homo sapiens [Nozaki 2010]
- (1S,3S,4R)-menthyl 2-acetamido-2-deoxy-4-O-sulfonato-beta-D-galactopyranoside (weak inhibition); Homo sapiens [Nozaki 2010]
- 1-naphthyl 2-acetamido-2-deoxy-4-O-sulfonato-beta-D-galactopyranoside; Homo sapiens [Nozaki 2010]
- 17beta-hydroxyestra-1,3,5(10)-trien-3-yl 2-acetamido-2-deoxy-4-O-sulfonato-beta-D-galactopyranoside (competitive inhibitor, 40% inhibition at 0.05 mM, nearly complete inhibition at 0.25 mM); Homo sapiens [Nozaki 2010]
- 3-hydroxyestra-1,3,5(10)-trien-17beta-yl 2-acetamido-2-deoxy-4-O-sulfonato-beta-D-galactopyranoside; Homo sapiens [Nozaki 2010]
- 4-chlorophenyl 2-acetamido-2-deoxy-4-O-sulfonato-beta-D-galactopyranoside; Homo sapiens [Nozaki 2010]
- 4-fluorophenyl 2-acetamido-2-deoxy-4-O-sulfonato-beta-D-galactopyranoside; Homo sapiens [Nozaki 2010]
- 4-nitrophenyl 2-acetamido-2-deoxy-4-O-sulfonato-beta-D-galactopyranoside; Homo sapiens [Nozaki 2010]
- benzyl 2-acetamido-2-deoxy-4-O-sulfonato-beta-D-galactopyranoside; Homo sapiens [Nozaki 2010]
- beta-O-phenyl-GalNAc(4SO4) (inhibition of the enzyme in vitro); Mus musculus [Ohtake 2008]
- cholesteryl 2-acetamido-2-deoxy-4-O-sulfonato-beta-D-galactopyranoside; Homo sapiens [Nozaki 2010]
- cyclohexyl 2-acetamido-2-deoxy-4-O-sulfonato-beta-D-galactopyranoside; Homo sapiens [Nozaki 2010]
- octyl 2-acetamido-2-deoxy-4-O-sulfonato-beta-D-galactopyranoside; Homo sapiens [Nozaki 2010]
- phenyl 2-acetamido-2-deoxy-1-seleno-4-O-sulfonato-beta-D-galactopyranoside; Homo sapiens [Nozaki 2010]
- phenyl 2-acetamido-2-deoxy-4-O-sulfonato-1-thio-beta-D-galactopyranoside; Homo sapiens [Nozaki 2010]
- phenyl-beta-D-GalNAc(4SO4); Homo sapiens [Nozaki 2010]

Ki:
- 0.008 mM for 17beta-hydroxyestra-1,3,5(10)-trien-3-yl 2-acetamido-2-deoxy-4-O-sulfonato-beta-D-galactopyranoside (in imidazole-HCl, pH 6.8, at 37°C); Homo sapiens [Nozaki 2010]

IC50:
- 0.25 mM for 4-chlorophenyl 2-acetamido-2-deoxy-4-O-sulfonato-beta-D-galactopyranoside (in imidazole-HCl, pH 6.8, at 37°C); Homo sapiens [Nozaki 2010]
- 2.5 mM for phenyl-beta-D-GalNAc(4SO4) (in imidazole-HCl, pH 6.8, at 37°C); Homo sapiens [Nozaki 2010]

KM:
- 0.0005 mM for 3'-phosphoadenylyl sulfate (pH 6.8, 25°C); squid [Ito 2000]
- 0.0011 mM for chondroitin sulfate A (pH 6.8, 25°C); squid [Ito 2000]
- 0.0013 mM for dermatan sulfate (pH 6.8, 25°C); squid [Ito 2000]
- 0.0038 mM for UDP-GalNAc 4-sulfate (pH 5.2); Homo sapiens [Inoue 1986]
- 0.013 mM for GalNAc(4SO4)-Glc(2SO4)-GalNAc(6SO4) (pH 6.8, 37°C); Homo sapiens [Ohtake 2003]
- 0.027 mM for chondroitin 4-sulfate (pH 6.9); Homo sapiens [Inoue 1986]
- 0.028 mM for GalNAc(4SO4)-D-glucuronic acid-GalNAc(4SO4) (pH 6.8, 37°C); Homo sapiens [Ohtake 2003]
- 0.82 mM for GalNAc(4SO4)-D-glucuronic acid-GalNAc(6SO4) (pH 6.8, 37°C); Homo sapiens [Ohtake 2003]

Specific activity:
- 0.0022 µmol/min/mg (substrate UDP-GalNAc 4-sulfate, pH 5.2); Homo sapiens [Inoue 1986]

Function:
- malfunction (enzyme knockdown in Lewis lung carcinoma cells results in a reduction in the proportion of E-units in chondroitin sulfate chains, in adhesiveness to extracellular matrix adhesion molecules and in proliferation in vitro); Mus musculus [Mizumoto 2013]
- metabolism (the enzyme is involved in chondroitin sulfate synthesis); Mus musculus [Mizumoto 2013]
- physiological function (the enzyme is responsible for pulmonary metastasis); Mus musculus [Mizumoto 2013]

Expression:
- up-regulated (N-acetylgalactosamine 4-sulfate 6-O-sulfotransferase mRNA is frequently detected in astrocytic tumors); Homo sapiens [Kobayashi 2013]

Localisation:
- cell surface (the enzyme is principally Golgi associated, a small portion of the enzyme is located at the cell surface); Homo sapiens [Pai 2007]
- cytoplasm (cell matrix, SKOV-3 cell); Homo sapiens [ten Dam 2007]
- Golgi apparatus; Mus musculus [Salgueiro 2006, Ishii 2008a, Ishii 2008b]
- Golgi complex (B-cell); Homo sapiens [Pai 2007]
- membrane (OVCAR-3 cell); Homo sapiens [ten Dam 2007]

Source tissue:
- anterior visceral endoderm; Mus musculus [Salgueiro 2006]
- artery; Mus musculus [Salgueiro 2006]
- astrocytoma cell; Homo sapiens [Kobayashi 2013]
- B-cell (in B cells, the enzyme acts as a B-cell receptor or coreceptor); Homo sapiens [Pai 2007]
- BMMC cell (the expression GalNAc4S-6ST increases during differentiation from bone marrow cells to bone marrow-derived mast cells, the expression in bone marrow-derived mast cells is 3fold higher, than the expression in bone marrow cells); Mus musculus [Ohtake 2008]
- bone marrow; Mus musculus [Ohtake 2008]
- cartilage; Todarodes pacificus, squid [Habuchi 2002, Ito 2000, Yamaguchi 2007]
- cerebellar Purkinje cell; Mus musculus [Ishii 2008a]
- cerebellum (the expression of GalNAc4S-6ST decreases during postnatal development); Mus musculus [Ishii 2008a]
- colon (mucosa cells, enzyme expression analysis by real-time RT-PCR and in situ hybridization in formalin-fixed and paraffin-embedded tissue sections, comparison to cancer tissue); Homo sapiens [Ito 2007]
- colorectal cancer cell (samples from 40 patients, enzyme expression analysis by real-time RT-PCR and in situ hybridization in formalin-fixed and paraffin-embedded tissue sections, comparison to healthy tissue); Homo sapiens [Ito 2007]
- embryo; Mus musculus [Ishii 2008b]
- embryo (enzyme expression pattern during early mouse embryonic development, overview, GalNAc4S-6ST is differentially expressed in the anterior visceral ectoderm at stage E5.5 and later becomes restricted to the embryonic endoderm, especially in the prospective midgut region. During the turning process, expression of GalNAc4S-6ST gene is detected in the forebrain, branchial arches, across the gut tube, i.e. hindgut, midgut and foregut diverticulum, in the vitelline veins and artery and in the splanchnopleure layer); Mus musculus [Salgueiro 2006]
- forebrain; Mus musculus [Salgueiro 2006]
- glioblastoma cell; Homo sapiens [Kobayashi 2013]
- granule cell (of the external and the internal granular layer); Mus musculus [Ishii 2008a]
- gut; Mus musculus [Salgueiro 2006]
- interneuron (inhibitory interneuron); Mus musculus [Ishii 2008a]
- Lewis lung carcinoma cell; Mus musculus [Mizumoto 2013]
- neocortex (of mouse embryo); Mus musculus [Ishii 2008b]
- neuron (cortical neuron); Mus musculus [Ishii 2008b]
- OVCAR-3 cell; Homo sapiens [ten Dam 2007]
- OVCAR-4 cell (low level of expression); Homo sapiens [ten Dam 2007]
- serum; Homo sapiens [Inoue 1986]
- SKOV-3 cell (highest expression); Homo sapiens [ten Dam 2007]
- subventricular zone; Mus musculus [Ishii 2008b]
- THP-1 cell; Homo sapiens [Pai 2007]
- ventricular zone; Mus musculus [Ishii 2008b]

Post-translational modification:
- glycoprotein (contains N-linked oligosaccharides); squid [Ito 2000]

Subunits:
- monomer (1 * 63000, SDS-PAGE); squid [Ito 2000]

Molecular weight:
- 63000 Da (1 * 63000, SDS-PAGE); squid [Ito 2000]
- 66000 Da (gel filtration); squid [Ito 2000]

pH optimum:
- 6.2; squid [Ito 2000]
- 6.8 (the optimal pH of sulfation of chondroitin sulfate A is around pH 6.8); Mus musculus [Ohtake 2008]

Temperature optimum:
- 20 assay at; Todarodes pacificus [Yamaguchi 2007]

Cloning:
- enzyme expression pattern during early mouse embryonic development, overview; Mus musculus [Salgueiro 2006]
- expressed in Rattus norvegicus chondrosarcoma LTC cells; Homo sapiens [Nozaki 2010]
- expression of FLAG-tagged GalNAc4S-6ST in COS-7 cells; Todarodes pacificus [Yamaguchi 2007]
- quantitative expression analysis and mRNA preparation using paraffin-embedded tissue samples, overview; Homo sapiens [Ito 2007]

Purification:
- recombinant FLAG-tagged GalNAc4S-6ST from COS-7 cells by anti-FLAG immunoaffinity chromatography; Todarodes pacificus [Yamaguchi 2007]

Application:
- medicine (mRNA expressed by astrocytic tumor cells is associated with poor patient prognosis in case of astrocytic tumor, likely by enhancing chondroitin sulfate-E-unit-mediated tumor cell motility in the presence of pleiotrophin and/or midkine); Homo sapiens [Kobayashi 2013]
- medicine (tumor-specific chondroitin sulfate modifications might be potential targets to influence tumor development); Homo sapiens [ten Dam 2007]
- synthesis (use of enzyme for synthesis of chondroitin sulfate E from chondroitin sulfate A and of oversulfated dermatan sulfate with defined proportions of 4,6-sulfated residues); Todarodes pacificus [Habuchi 2002]

Names used:
- B-cell RAG associated protein; Homo sapiens [Pai 2007]
- BRAG; Homo sapiens [Pai 2007]
- GalNAc 4-sulfate 6-O-sulfotransferase; Mus musculus [Ohtake 2008]
- GalNAc4S 6-O-sulfotransferase; Homo sapiens [ten Dam 2007]
- GalNAc4S-6ST; Homo sapiens, Todarodes pacificus, Mus musculus [Ohtake 2001, Ito 2007, Yamaguchi 2007, Salgueiro 2006, ten Dam 2007, Pai 2007, Ohtake 2008, Ishii 2008a, Ishii 2008b, Mizumoto 2013, Nozaki 2010, Kobayashi 2013]
- GALNAC4S-6ST/BRAG; Homo sapiens [Pai 2007]
- mGalNAc4S-6ST; Mus musculus [Ohtake 2008]
- N-acetylgalactosamine 4-sulfate 6-O-sulfotransferase; Mus musculus, Homo sapiens [Ishii 2008a, Mizumoto 2013, Nozaki 2010, Kobayashi 2013]
- N-acetylgalactosamine 4-sulfate 6-O-sulfotransferase (4,6-ST); Mus musculus [Ishii 2008b]

pH Optimum:
- 6.8 assay at; Todarodes pacificus [Yamaguchi 2007]

References:
[Habuchi 2002] Habuchi, O.; Moroi, R.; Ohtake, S. Enzymatic synthesis of chondroitin sulfate E by N-acetylgalactosamine 4-sulfate 6-O-sulfotransferase purified from squid cartilage (2002), Anal. Biochem., 310, 129-136.
[Inoue 1986] Inoue, H.; Otsu, K.; Suzuki, S.; Nakanishi, Y. Difference between N-acetylgalactosamine 4-sulfate 6-O-sulfotransferases from human serum and squid cartilage in specificity toward the terminal and interior portion of chondroitin sulfate (1986), J. Biol. Chem., 261, 4470-4475.
[Ito 2000] Ito, Y.; Habuchi, O. Purification and characterization of N-acetylgalactosamine 4-sulfate 6-O-sulfotransferase from the squid cartilage (2000), J. Biol. Chem., 275, 34728-34736.
[Ohtake 2001] Ohtake, S.; Ito, Y.; Fukuta, M.; Habuchi, O. Human N-acetylgalactosamine 4-sulfate 6-O-sulfotransferase cDNA is related to human B cell recombination activating gene-associated gene (2001), J. Biol. Chem., 276, 43894-43900.
[Ohtake 2003] Ohtake, S.; Kimata, K.; Habuchi, O. A unique nonreducing terminal modification of chondroitin sulfate by N-acetylgalactosamine 4-sulfate 6-o-sulfotransferase (2003), J. Biol. Chem., 278, 38443-38452.
[Ito 2007] Ito, Y.; Watanabe, M.; Nishizawa, T.; Omachi, T.; Kobayashi, T.; Kasama, S.; Habuchi, O.; Nakayama, J. The utility of formalin-fixed and paraffin-embedded tissue blocks for quantitative analysis of N-acetylgalactosamine 4-sulfate 6-O-sulfotransferase mRNA expressed by colorectal cancer cells (2007), Acta Histochem. Cytochem., 40, 53-59.
[Yamaguchi 2007] Yamaguchi, T.; Ohtake, S.; Kimata, K.; Habuchi, O. Molecular cloning of squid N-acetylgalactosamine 4-sulfate 6-O-sulfotransferase and synthesis of a unique chondroitin sulfate containing E-D hybrid tetrasaccharide structure by the recombinant enzyme (2007), Glycobiology, 17, 1362-1376.
[Salgueiro 2006] Salgueiro, A.M.; Filipe, M.; Belo, J.A. N-acetylgalactosamine 4-sulfate 6-O-sulfotransferase expression during early mouse embryonic development (2006), Int. J. Dev. Biol., 50, 705-708.
[ten Dam 2007] ten Dam, G.B.; van de Westerlo, E.M.; Purushothaman, A.; Stan, R.V.; Bulten, J.; Sweep, F.C.; Massuger, L.F.; Sugahara, K.; van Kuppevelt, T.H. Antibody GD3G7 selected against embryonic glycosaminoglycans defines chondroitin sulfate-E domains highly up-regulated in ovarian cancer and involved in vascular endothelial growth factor binding (2007), Am. J. Pathol., 171, 1324-1333.
[Pai 2007] Pai, T.; Chen, Q.; Zhang, Y.; Zolfaghari, R.; Ross, A.C. Galactomutarotase and other galactose-related genes are rapidly induced by retinoic acid in human myeloid cells (2007), Biochemistry, 46, 15198-15207.
[Ohtake 2008] Ohtake, S.; Kondo, S.; Morisaki, T.; Matsumura, K.; Kimata, K.; Habuchi, O. Expression of sulfotransferases involved in the biosynthesis of chondroitin sulfate E in the bone marrow derived mast cells (2008), Biochim. Biophys. Acta, 1780, 687-695.
[Ishii 2008a] Ishii, M.; Maeda, N. Spatiotemporal expression of chondroitin sulfate sulfotransferases in the postnatal developing mouse cerebellum (2008), Glycobiology, 18, 602-614.
[Ishii 2008b] Ishii, M.; Maeda, N. Oversulfated chondroitin sulfate plays critical roles in the neuronal migration in the cerebral cortex (2008), J. Biol. Chem., 283, 32610-32620.
[Mizumoto 2013] Mizumoto, S.; Watanabe, M.; Yamada, S.; Sugahara, K. Expression of N-acetylgalactosamine 4-sulfate 6-O-sulfotransferase involved in chondroitin sulfate synthesis is responsible for pulmonary metastasis (2013), BioMed Res. Int., 2013, 656319.
[Nozaki 2010] Nozaki, H.; Tomoyama, Y.; Takagi, H.; Yokoyama, K.; Yamada, C.; Kaio, K.; Tsukimori, M.; Nagao, K.; Itakura, Y.; Ohtake-Niimi, S.; Nakano, H.; Habuchi, O. Inhibition of N-acetylgalactosamine 4-sulfate 6-O-sulfotransferase by -D-4-O-sulfo-N-acetylgalactosaminides bearing various hydrophobic aglycons (2010), Glycoconj. J., 27, 237-248.
[Kobayashi 2013] Kobayashi, T.; Yan, H.; Kurahashi, Y.; Ito, Y.; Maeda, H.; Tada, T.; Hongo, K.; Nakayama, J. Role of GalNAc4S-6ST in astrocytic tumor progression (2013), PLoS ONE, 8, e54278.